1-Palmitoylglycerol 3-phosphate (cpd02496) in ModelSEED biochemistry

formula C19H37O7P, charge -2, mass 409.0; SMILES CCCCCCCCCCCCCCCC(=O)OC[C@@H](O)COP(=O)([O-])[O-]; InChIKey YNDYKPRNFWPPFU-GOSISDBHSA-L

Synonyms: (2R)-2-hydroxy-3-(hexadecanoyloxy)propyl phosphate; (2R)-2-hydroxy-3-(phosphonatooxy)propyl hexadecanoate; 1-Hexadecanoyl-sn-glycero-3-phosphate; 1-hexadecanoyl-sn-glycero-3-phosphate; 1-palmitoyl-sn-glycerol 3-phosphate; 1-palmitoyl-GPA; 1-palmitoyl-GPA (16:0); GPA(16:0)

KEGG C04036; MetaCyc 1-PALMITOYLGLYCEROL-3-PHOSPHATE; ChEBI 57518

Formed in:
- H2O [inside] + ATP [inside] + 1-Palmitoylglycerol 3-phosphate [inside] => ADP [inside] + Phosphate [inside] + H+ [inside] + 1-Palmitoylglycerol 3-phosphate [outside] (rxn18191, EC 3.6.3.1)
- Glycerol-3-phosphate + Palmitoyl-CoA <=> CoA + 1-Palmitoylglycerol 3-phosphate (rxn28237, EC 2.3.1.15)
- H+ + Glycerol-3-phosphate + Palmitoyl-ACP <=> 1-Palmitoylglycerol 3-phosphate + ACP (rxn41994)
- H+ + Glycerol-3-phosphate + hexadecanoyl-acp <=> 1-Palmitoylglycerol 3-phosphate + ACP (rxn49929)
- H2O + 1-Palmitoylglycerophosphocholine => H+ + Choline + 1-Palmitoylglycerol 3-phosphate (rxn50916)
- ATP + 1-hexadecanoyl-sn-glycerol <=> ADP + H+ + 1-Palmitoylglycerol 3-phosphate (rxn51702)
- 1-Palmitoylglycerophosphocholine + 1-16:0-2-18:2-phosphatidate <=> 1-Palmitoylglycerol 3-phosphate + 1-16:0-2-18:2-phosphatidylcholine (rxn51803)
- H2O + N,1-dihexadecanoyl-sn-glycero-3-phosphoethanolamine <=> H+ + 1-Palmitoylglycerol 3-phosphate + Palmidrol (rxn52116)
- H2O + 1-16:0-lysoPE => H+ + Aminoethanol + 1-Palmitoylglycerol 3-phosphate (rxn53438)
- Glycerol-3-phosphate + palmitoyl phosphate <=> Phosphate + 1-Palmitoylglycerol 3-phosphate (rxn53799)
- H2O + dipalmitoyl phosphatidate => H+ + Palmitate + 1-Palmitoylglycerol 3-phosphate (rxn55436)
- H2O + 1-hexadecanoyl-2-(9Z-octadecenoyl)-sn-glycero-3-phosphate => H+ + Oleate + 1-Palmitoylglycerol 3-phosphate (rxn55580)
Consumed in:
- NADP + 1-Palmitoylglycerol 3-phosphate <=> NADPH + H+ + Palmitoylglycerone phosphate (rxn02410, EC 1.1.1.101)
- H+ + 1-Palmitoylglycerol 3-phosphate + Palmitoyl-ACP <=> ACP + dipalmitoyl phosphatidate (rxn26444, EC 2.3.1.51)
- Palmitoyl-CoA + 1-Palmitoylglycerol 3-phosphate <=> CoA + dipalmitoyl phosphatidate (rxn37217, EC 2.3.1.51)
- 1-Palmitoylglycerol 3-phosphate + (Z)-11-octadecenoic acyl-CoA <=> CoA + 1-palmitoyl-2-(11Z-octadecenoyl)-sn-glycerol-3-phosphate (rxn41042)
- Myristoyl-CoA + 1-Palmitoylglycerol 3-phosphate <=> CoA + 1-palmitoyl-2-myristoyl phosphatidate (rxn42202)
- H2O + 1-Palmitoylglycerol 3-phosphate => Phosphate + 1-hexadecanoyl-sn-glycerol (rxn42229)
- 1-Palmitoylglycerol 3-phosphate + Palmitoleoyl-ACPs <=> ACP + 1-hexadecanoyl-2-(9Z-hexadecenoyl)--sn-glycerol-3-phosphate (rxn44479)
- 1-Palmitoylglycerol 3-phosphate + Cis-vaccenoyl-ACPs <=> ACP + 1-palmitoyl-2-(11Z-octadecenoyl)-sn-glycerol-3-phosphate (rxn46670)
- 1-Palmitoylglycerol 3-phosphate + Myristoyl-ACPs <=> ACP + 1-palmitoyl-2-myristoyl phosphatidate (rxn48034)
- 1-Palmitoylglycerol 3-phosphate + 16:1-delta9-CoA <=> CoA + 1-hexadecanoyl-2-(9Z-hexadecenoyl)--sn-glycerol-3-phosphate (rxn48130)
- Oleoyl-CoA + 1-Palmitoylglycerol 3-phosphate <=> CoA + 1-hexadecanoyl-2-(9Z-octadecenoyl)-sn-glycero-3-phosphate (rxn50150)
- strcoa + 1-Palmitoylglycerol 3-phosphate <=> CoA + 1-hexadecanoyl-2-octadecanoyl-sn-glycero-3-phosphate (rxn50441)
- Linoleoyl-CoA + 1-Palmitoylglycerol 3-phosphate <=> CoA + 1-16:0-2-18:2-phosphatidate (rxn50442)
- Arachidonyl-CoA + 1-Palmitoylglycerol 3-phosphate <=> CoA + 1-hexadecanoyl-2-(5Z,8Z,11Z,14Z-eicosatetraenoyl)-sn-glycero-3-phosphate (rxn50443)
- H2O + 1-Palmitoylglycerol 3-phosphate => H+ + Glycerol-3-phosphate + Palmitate (rxn52745)
- H+ + 1-Palmitoylglycerol 3-phosphate + hexadecanoyl-acp <=> ACP + dipalmitoyl phosphatidate (rxn53800)
- 1-Palmitoylglycerol 3-phosphate + (4Z,7Z,10Z,13Z,16Z,19Z)-Docosahexaenoyl-CoA <=> CoA + 1-hexadecanoyl-2-(4Z,7Z,10Z,13Z,16Z,19Z-docosahexaenoyl)-sn-glycero-3-phosphate (rxn53866)
- 1-Palmitoylglycerol 3-phosphate + ACYL-COA <=> CoA + a 1-palmitoyl-2-acyl-sn-glycerol 3-phosphate (rxn57909)